Source: MetaCyc pathway diagram

Processes:
1. ammonium + asp + ATP => diphosphate + AMP + asn + H+
   catalysed by: AsnB; AsnA (needs or is activated by Mg2+) (inhibited by ammonia, asn, AMP)

The pathway described above is: L-asparagine biosynthesis II

Identifier: ASPARAGINESYN-PWY
